UBE2B: pathway-derived functional interactions
Reactome functional interaction network. Organism: Homo sapiens.

- UBE2B acts on and is acted on by [catalysis, same complex, shared input] RPS27A, UBA52, UBB, UBC, UBE2N, UBE2V2.
- UBE2B is acted on by [expression control] EP300, HSF1, USF1.
- UBE2B is functionally linked, without direction, to [same complex, shared input] CDC73, CTR9, H2BC1, H2BC11, H2BC12, H2BC13, H2BC14, H2BC15, H2BC17, H2BC3, H2BC4, H2BC5, H2BC9, HLTF, LEO1, PAF1, PCNA, POLD1, POLD2, POLD3, POLD4, RFC1, RFC2, RFC3, RFC4, RFC5, RNF20, RNF40, RPA1, RPA2, RPA3, RTF1, SHPRH, SKIC8, WAC.
- UBE2B is functionally linked, without direction, to [same complex] RAD18.
- UBE2B is functionally linked, without direction, to [shared input] UBA1.